Pathway: protein ubiquitination
Organism: Cebuella pygmaea (Pygmy marmoset) (Callithrix pygmaea)

Class: Protein modification

Member: Tripartite motif-containing protein 5, gene TRIM5, UniProt Q5D7I5, EC 2.3.2.27
  S-ubiquitinyl-[E2 ubiquitin-conjugating enzyme]-L-cysteine + [acceptor protein]-L-lysine = [E2 ubiquitin-conjugating enzyme]-L-cysteine + N(6)-ubiquitinyl-[acceptor protein]-L-lysine.
  Location: Cytoplasm. Nucleus
